Pathway figure: Melatonin Prevents UVB-Induced Skin Photoaging by Inhibiting Oxidative Damage and MMP Expression through JNK/AP-1 Signaling Pathway in Human Dermal Fibroblasts
Paper: Melatonin Prevents UVB-Induced Skin Photoaging by Inhibiting Oxidative Damage and MMP Expression through JNK/AP-1 Signaling Pathway in Human Dermal Fibroblasts. Mehtap Yuksel Egrilmez, et al. Life (Basel). 2022 Jul;12(7):950. PMC9322074, F10
Automatic matches of the figure's words to Homo sapiens gene names (unchecked): JUN, MAPK8, MAPK9, MAPK10, EGFR, FOS, FOSB, JUNB, JUND, MMP3, TIMP1

Caption: Representation of melatonin’s effects on UVB-induced skin photoaging. UV, ultraviolet; EGFR: epidermal growth factor receptor; ROS: reactive oxygen species; MDA, malondialdehyde; GSSG/GSH, oxidized/reduced glutathione; JNK, c-Jun amino-terminal kinase; AP-1, activator protein-1; MMP-1, matrix metalloproteinase-1; MMP-3, matrix metalloproteinase-3; TIMP-1, tissue inhibitor of metalloproteinase-1; PIPC, type I procollagen.
